Analyze the DEGs within metabolic pathways
The transcriptome reveals the potential mechanism of 20E terminating diapause in cotton bollworm, Helicoverpa armigera. Zhaohong Ni, et al. BMC Genomics. 2025;26(NA). PMC11992794, F5

Analyze the DEGs within metabolic pathways. Panoramagram of DEGs involved in (A) Glycolysis/Gluconeogenesis, (B) Glycerolipid Metabolism, (C) and Amino sugar and mucleotide sugar metabolism. Color bar indicates expression level from high (red) to low (blue)

Candidate Homo sapiens genes, from OCR of the figure and alias matching: GPI, GAPDH, UGDH, GALK2, GALE, GALT
